L-glutamate catabolic process (Mouse)
Organism: Mus musculus
Type: Gene Ontology causal activity model

Steps, upstream to downstream:
1. glutamine synthetase activity, enabled by Glul [direct assay: PMID 39541460]
   ammonium + L-glutamate(1-) + ATP(4-) => hydrogenphosphate + ADP(3-) + L-glutamine zwitterion
   occurs in: cytosol [PMID 12923239]
   part of: L-glutamate catabolic process [PMID 39541460]
   provides input for step 2 (Kyat3 transaminase activity)
2. transaminase activity, enabled by Kyat3 [direct assay: PMID 19029248]
   L-glutamine zwitterion + pyruvate => 2-oxoglutaramic acid + L-alanine zwitterion
   occurs in: cytosol
   part of: pyruvate catabolic process [PMID 19029248]
3. N-acetyl-L-aspartate-L-glutamate ligase activity, enabled by Rimkla [direct assay: PMID 20657015]
   N-acetyl-L-aspartic acid + L-glutamate(1-) + ATP(4-) => ADP(3-) + Ac-Asp-Glu(3-)
   occurs in: cytosol [PMID 20657015]
   part of: L-glutamate catabolic process [PMID 20657015]
4. N-acetyl-L-aspartate-L-glutamate ligase activity, enabled by Rimklb [direct assay: PMID 20657015]
   ATP(4-) + L-glutamate(1-) + N-acetyl-L-aspartic acid => ADP(3-) + Ac-Asp-Glu(3-)
   occurs in: cytosol [PMID 20657015]
   part of: L-glutamate catabolic process [PMID 20657015]

Gene products: Glul, Kyat3, Rimkla, Rimklb